Compound: 2-Methylbutanal
KEGG compound C02223
Also called: 2-Methylbutyraldehyde

Properties:
Formula: C5H10O
Exact mass: 86.0732
Mol weight: 86.13

Reactions:
(S)-3-Methyl-2-oxopentanoic acid <=> 2-Methylbutanal + CO2 (R03894, EC 4.1.1.72)

Cross-references:
CAS: 96-17-3
PubChem: 5288
ChEBI: 16182
J-GLOBAL: J35.111C
